Disruption of VEGFR Signaling Leading to Developmental Defects
Adverse outcome pathway 43, AOP-Wiki. Short name: Developmental Vascular Toxicity
OECD status: WPHA/WNT Endorsed

Abstract:
BACKGROUND: The cardiovascular system is the first functional organ system to develop in the vertebrate embryo, reflecting its critical role during normal development and pregnancy. Elucidating an AOP for embryonic vascular disruption must consider the stepwise events underlying blood vessel patterning. Vascular development commences in the early embryo with in situ formation of nascent vessels from angioblasts, leading to a primary capillary plexus (vasculogenesis). After the onset of blood circulation, the primary vascular pattern is further expanded as new vessels sprout from pre-existing vessels (angiogenesis). Both processes, vasculogenesis and angiogenesis, are regulated by genetic signals and environmental factors dependent on anatomical region, physiological state, and developmental stage of the embryo. The developing vascular network is further shaped into a hierarchical system of arteries and veins, through progressive effects on blood vessel arborization, branching, and pruning (angioadaptation). These latter influences include hemodynamic forces, regional changes in blood flow, local metabolic demands and growth factor signals. Disruptions in embryonic vascular patterning-adaptation may result in adverse pregnancy outcomes, including birth defects, angiodysplasias and cardiovascular disease, intrauterine growth restriction or prenatal death. Some chemicals may act as potential vascular disrupting compounds (pVDCs) altering the expression, activity or function of molecular signals regulating blood vessel development and remodeling. Critical pathways involve receptor tyrosine kinases (e.g., growth factor-signaling), G-protein coupled receptors (e.g., chemokine signaling), and GPI-anchored receptors (e.g. uPAR system).
DESCRIPTION: This AOP focuses on the regulation and disruption of vasculogenesis-angiogenesis during embryonic development via disruption of the VEGF-signaling pathway. VEGFA binding to its cognate receptor (VEGFR2) triggers angiogenic sprouting, growth and fusion during early development, and in flow-sensing adaptation of vascular development during later development. VEGFR2 inhibition, the postulated molecular initiating event (MIE) for this AOP, may be invoked by effects on VEGFA production, mobility, or receptor binding, and by effects on VEGFR2 cellular expression, molecular function or post-receptor signal transduction pathways. Downstream key events (KE) include altered cell fate and behavior of 'endothelial tip cells' (exploratory behavior, cell migration) and endothelial 'stalk cells' (cell proliferation, apoptosis). KE relationships (KERs) leading to vascular insufficiency then involve local interactions with other cell types (stromal cells, macrophages), the extracellular matrix (ECM) and micro-physiology (hemodynamics, metabolism). Adverse outcomes (AO) would ultimately vary by anatomical region, organ system, gestational stage and state of the embryo, fetus or placenta when an MIE is invoked.
RELEVANCE and APPLICATION: Angiogenesis and vascular disruption is a broad concept. The intended use of this AOP in a regulatory context is the predictive toxicology of developmental hazards, especially for integrating data from high-throughput screening (HTS) assays into cell agent-based models for predicting dysmorphogenesis. As part of an integrated assessment of toxicity, this AOP can identify useful information for assessing adverse outcomes relevant to risk assessment and efficient use of resources for validation through predictive models linking developmental toxicity to vascular disruption. AOP-based computer models that simulate vascular development can usher-in new virtual screening techniques to predict what might happen to a developing embryo when exposed to chemicals across different dose-time-stage scenarios, including the range of effects and how cellular injury propagates across development.

Events in order:
1. Molecular initiating event: Inhibition, VegfR2 [molecular level]
2. Key event: Insufficiency, Vascular [molecular level]
3. Key event: Reduction, Angiogenesis [molecular level]
4. Key event: Impairment, Endothelial network [cellular level]
5. Adverse outcome: Increased, Developmental Defects [molecular level]

Causal links:
- Inhibition, VegfR2 -> Reduction, Angiogenesis (adjacent, evidence high, quantitative understanding high)
- Reduction, Angiogenesis -> Impairment, Endothelial network (adjacent, evidence high, quantitative understanding moderate)
- Insufficiency, Vascular -> Increased, Developmental Defects (non-adjacent, evidence high, quantitative understanding moderate)
- Impairment, Endothelial network -> Insufficiency, Vascular (non-adjacent, evidence moderate, quantitative understanding low)

Prototypical stressors: Vatalanib (CAS 212141-54-3, 341031-54-7); Sunitinib malate Sunitinib (INN)

Taxa (evidence): human (moderate), mouse (high), rats (low), zebrafish (high)
Life stages: Conception to < Fetal (high), Pregnancy (high)

Background:
https://aopwiki.org/wiki/index.php/File:KleinstreuerKnudsenAOPVascularDisruption.jpg
Functionalization of the ToxCast pVDC predictive signature
The ToxCast putative Vascular Disrupting Chemicals (pVDC) signature will be described here and parts will be incorporated into the relevant Key Events sections.
The sectors of the ToxPI are color-represented by features from ToxCast HTS assays indicated by the target of the assays, the characteristics as follows.
Vascular cell adhesion molecule 1 (VCAM1): the pVDC signature aggregates assays from the BioMAP Systems Predictive Toxicology panel [Houck et al., 2009, Kunkel et al., 2004] focusing here on chemical disruption of endothelial VCAM1 expression following stimulation by cytokines-growth factors. This assay endpoint is an in vitro surrogate for inflammatory cell recruitment per endothelial dysfunction and has been probed across five different cell systems: 4H (HUVECs stimulated with IL-4 + histamine); 3C (HUVECs stimulated with IL-1β + TNFα + IFNϒ); CASM3C (primary human coronary artery smooth muscle cells stimulated with IL-1β + TNFα + IFNϒ); LPS (HUVECs co-cultured with monocytes and stimulated with bacterial endotoxin); and hDFCGF (human dermal fibroblasts stimulated with IL-1β + TNFα + IFNϒ and EGF + bFGF + PDGF-BB)[Knudsen and Kleinstreuer, 2011, Kleinstreuer et al., 2014].
Angiogenic cytokines and chemokines: the pVDC signature aggregates features for LPS-induced TNFα protein expression (see BioMAP descriptor above), nuclear factor-kappa B (NFkB) mediated reporter gene activation (Attagene; cis- configuration), and caspase 8 enzymatic activity (NovaScreen; inhibition or activation). TNFα is a proinflammatory cytokine that can promote angiogenesis indirectly through NFkB-mediated expression of angiogenic growth factors, or inhibit angiogenesis by direct effects on endothelial proliferation and survival. The pVDC signature also aggregates features for signaling activity of the pro-angiogenic cytokines interleukin-1 alpha (IL1a, a macrophage-derived activator of TNFα) and interleukin 6 (IL6). These cytokines act through the G-protein coupled receptors (GPCRs) IL1R and IL6R, respectively. CXCL8 (chemokine (C-X-C motif) ligand 8), formerly known as interleukin 8 (IL8), is angiogenic through its cognate GPCRs (CXCR1, CXCR2). In contrast to CXCL8, the chemokines CXCL9 (alias MIG, monokine induced by IFNϒ) and CXCL10 (alias IP10, interferon-inducible cytokine IP-10) are considered anti-angiogenic through their cognate receptor, CXCR3.
Angiogenic growth factors: FGFs and VEGFs exert their effects on endothelial cell proliferation, migration, and differentiation via specific binding to receptor tyrosine kinases VEGFR and FGFR. The pVDC signature has features for liganding VEGFR1, VEGFR2, and VEGFR3 based on receptor kinase activity (RTK, inhibition or activation) from the NovaScreen biochemical profile [Sipes et al. 2013] and for down-regulation of VEGFR2 expression in the 4H BioMAP system (HUVECs stimulated with IL-4 + histamine, B). VEGFR1 is a non-signaling VEGF-A decoy receptor that can be cleaved from the cell surface; VEGFR2 is the most important VEGF-A receptor and a master switch for developmental angiogenesis; and VEGFR3 is a VEGF-C receptor up-regulated by Notch signals. The pVDC signature includes features for the basic helix-loop-helix transcription factors Aryl Hydrocarbon Receptor (AhR) and Hypoxia Inducible Factor-1 alpha (HIF1a) that are upstream regulators of VEGF gene expression during ischemia or hypoxia. HIF1a and AhR are measured in reporter assays (Attagene). In addition to HIF1a and AhR, the pVDC signature has features for the estrogen receptor alpha (ERa), also a trans-activator of VEGF expression. This included human ERa binding activity (NovaScreen), ERa reporter trans-activation (Attagene) and ERE (estrogen responsive element) reporter cis-activation (Attagene).
Angiogenic sprouting: the ephrins (EFNA1 and EFNB2 in particular) couple VEGF signaling to angiogenic sprouting during early development of the embryonic vasculature (vasculogenesis, angiogenesis). The ToxCast pVDC signature included features for EPH-receptor tyrosine kinase biochemical activity (increased or decreased) for receptors EPHA1, EPHA2, EPHB1 and EPHB2 via their cognate cell membrane-anchored ligands (EFNAs). In contrast to the ephrin system, a number of chemicals had activity on diverse assays for urokinase-type plasminogen activator (uPA). That system, consisting of uPA (4 features) and its GPI-anchored receptor, uPAR (8 features) - both assayed in the BioMAP System [Kleinstreuer et al. 2014], functions in VEGFR2-induced changes to focal adhesion and extracellular matrix (ECM) degradation at the leading edge of endothelial cells during angiogenic sprouting. Binding of uPA to uPAR results in serine-protease conversion of plasminogen to plasmin that initiates a proteolytic cascade leading to degradation of the basement membrane and angiogenic sprouting. The uPA proteolytic cascade is suppressed by the serine protease inhibitor, endothelial plasminogen activator inhibitor type 1 (PAI1). The PAI1/uPA/uPAR assays report chemical effects on the system (up or down) across diverse cellular platforms: 4H, 3C, CASM3C, and hDFCGF noted above; BE3C (human bronchial epithelial cells stimulated with IL-1β + TNFα + IFNϒ); and KF3T (human keratinocytes + fibroblasts stimulated with IL-1β + TNFα + IFNϒ + TGF-β). The pVDC signature has features for thrombomodulin (THBD) and the thromboxane A2 (TBXA2) receptor that participate in the regulation of endothelial migration during angiogenic sprouting. THBD is a type I transmembrane glycoprotein that mediates regulator of uPA/uPAR and TBXA2 is an angiogenic eicosanoid generated by endothelial cyclooxygenase-2 (COX-2) following VEGF- or bFGF stimulation. THBD protein expression was monitored in the 3C and CASM3C BioMAP systems (up, down) and TBXA2 was assayed for ligand binding in the NovaScreen platform.
Endothelial cell migration and proliferation: the pVDC signature includes assays for human primary vascular cultures (endothelial and vascular smooth muscle cells). Assays for nuclear localization of beta-catenin (CTNB) are based on the principle that nuclear translocation activates pathways important for endothelial cell migration, proliferation and survival during capillary network formation in HUVEC cells [Muller et al. 2002; Masckauchan et al. 2005].
Vascular stabilization: The signature has features for transforming growth factor-beta 1 (TGF-b), which regulates vascular morphogenesis and integrity, and for Tie2 - a receptor tyrosine kinase activated by the angiopoietins (ANG1, ANG2) that function stabilize nascent vasculature. The pVDC signature has features for the anti-angiogenic phosphatases PTEN (phosphatase and tensin homolog), PTPN11 (tyrosine-protein phosphatase non-receptor type 11) and PTPN12, and endothelial-specific receptor tyrosine protein phosphatase beta (PTPRB). Matrix metalloproteinases (MMPs) 1/2/9 aggregate features on biochemical activity and cellular function of zinc-dependent endopeptidases MMP1, MMP2 and MMP9 that facilitate angiogenesis through ECM degradation by activated endothelial cells.

Evidence for chemical initiation (Inhibition, VegfR2):
Chemical effects on VEGF-A binding to VEGFR2 has been demonstrated for 6 different inhibitors using recombinant VEGF-A(165) [Gustafsdottir et al. 2008]. Among the inhibitors were DNA/RNA aptamers, neutralizing antibodies directed against VEGF-A or VEGFR2, recombinant competitive protein, and a low molecular weight synthetic molecule. A pharmacological panel of small molecule inhibitors of VEGFR inhibitors is known, having varied activities on VEGFR2 and other members of the same receptor tyrosine kinase family as the VEGF receptors, including the platelet-derived growth factor receptor β (PDGFR-β). These compounds include Vatalanib (VEGFR2/PDGFRβ/c-kit inhibitor), Sunitinib (VEGFR1/VEGFR2/PDGFR inhibitor), and Semaxinib (VEGFR2 inhibitor).
Vatalanib, also known by the code name PTK787, is a potent vascular endothelial growth factor (VEGF) receptor tyrosine kinase inhibitor that inhibits VEGFR2/KDR and VEGFR1/Flt-1 with the half maximal inhibition concentration IC50 values of 0.037 μM and 0.077 μM, respectively [Wood et al. 2000]. It also inhibits to a lesser degree PDGFR-β. Liganding VEGFR2 leads to receptor dimerization and autophosphorylation on tyrosine residues, which initiates signal transduction [Kendall et al. 1999]. Using a double antibody chemiluminescence assay, PTK787 was shown to block VEGF-induced auto-phosphorylation of VEGFR2 with an IC50 of 0.017 μM in human endothelial cells (HUVECs) and concentration-dependent suppression of endothelial migration and tumorigenic formation of microvessels [Wood et al. 2000].

Regulatory relevance (Increased, Developmental Defects):
Regulatory Significance of the Adverse Outcome: The International Conference on Harmonization regulatory guidelines for embryo-fetal developmental toxicity testing (ICH 2005) require studies in both a rodent and a non-rodent species, usually rat and rabbit. The current two-species testing paradigm was developed in response to the pandemic of phocomelia associated with maternal exposure to thalidomide during early pregnancy [Schardein 2000]. Dose ranges of thalidomide that were teratogenic in the rabbit induced embryo-fetal loss in the rat [Janer et al. 2008]. This observation is consistent with current knowledge that the specific manifestations of embryo-fetal toxicity may in general vary greatly between species, and even between strains within the same species [Hurtt et al. 2003; Janer et al. 2008; Theunissen et al. 2016].
OECD Test Guideline No. 414 (Prenatal Developmental Toxicity Study) and Test Guideline No. 443 (Extended One-Generation Reproduction Toxicity Study) test for the endpoints relevant to this AOP. TG 414 is an OECD validated developmental toxicity test designed to provide general information concerning the effects of prenatal exposure on the pregnant test animal and on the developing organism. It is intended for use with rodents (rat, preferably) and non-rodent (rabbit, preferably). Exposure is administered to pregnant animals at least from implantation through organogenesis.
OECD Test Guideline 443 is an extended one generation toxicity test that looks for developmental and reproductive effects after chemical exposure administered pre- and postnatal. Systemic toxicity in pregnant and lactating females in addition to young and adult offspring is also evaluated.
The full text of the guidelines can be found at https://www.oecd-ilibrary.org/environment/test-no-414-prenatal-development-toxicity-study_9789264070820-en and https://www.oecd-ilibrary.org/environment/test-no-443-extended-one-generation-reproductive-toxicity-study_9789264185371-en .

Domain of applicability:
The cardiovascular system is the first organ system to function in the vertebrate embryo, reflecting its critical role during organogenesis [Chan et al. 2002; Jin et al. 2005; Walls et al. 2008]. Blood vessel development commences in the early (sexually undifferentiated) embryo with de novo assembly of angioblasts into a primary capillary plexus (vasculogenesis). With the onset of blood circulation, the primary vascular pattern is further expanded as new vessels sprout from pre-existing vessels (angiogenesis). Both processes, vasculogenesis and angiogenesis, are developmentally regulated by genetic signals and environmental factors dependent on anatomical region, physiological state, and gestational age of the embryo-fetus [Shalaby et al. 1995; Patan, 2000; Jin et al. 2005; Knudsen and Kleinstreuer, 2011; Eberlein et al. 2021]. Disruption of embryonic vascular development is a potential framework for adverse outcome pathways (AOPs) in developmental toxicity [Knudsen and Kleinstreuer, 2011; Kleinstreuer et al. 2013; Saili et al. 2019; Zurlinden et al. 2020]. Developmental angiogenesis is supported by evidence in genetic models of abnormal vascularization leading to severe developmental phenotypes [Fong et al. 1995; Shalaby et al. 1995; Carmeliet et al. 1996; Maltepe et al. 1997; Abbott and Buckalew, 2000; Chan et al. 2002; Coultas et al. 2005; van den Akker et al. 2007; Eberlein et al. 2021]. This may include cell signals and responses driving formation of the primitive capillary network in the early embryo and extraembryonic membranes (vasculogenesis), the subsequent expansion and patterning of the embryonic and placental vasculature (angiogenesis), and its further stabilization, specialization, and remodeling during growth, organogenesis and differentiation. Additional evidence comes from dysmorphogenesis induced with known anti-angiogenic compounds across multiple vertebrate species (e.g., zebrafish, frog, chick, mouse, rat) [Therapontos et al. 2009; Jang et al. 2009; Rutland et al. 2009; Tal et al. 2014; Vargesson, 2015; Beedie et al. 2016; Ellis-Hutchings et al. 2017; Kotini et al. 2020] and human studies of malformations correlated with genetic and/or environmental factors that target vascular development [Husain et al. 2008; Gold et al. 2011; Vargesson and Hootnick, 2017]. An analysis of pharma compounds to which women of reproductive age were exposed identified vascular disruption as one of six potential mechanisms of teratogenesis [van Gelder et al. 2010]. This AOP is focused on disruption of ‘developmental angiogenesis’ from the perspective of dysmorphogenesis leading to severe developmental defects. Although uterine-decidual vascularization is critically important for healthy pregnancy outcomes, the emphasis here is the direct role on anatomical development of the embryo proper.

Essentiality of the key events:
Event | Direct Evidence | Indirect Evidence | No experimental evidence | Contradictory experimental evidence
MIE: Inhibition, VegfR2 | ***** | | |
KE1: Reduction, Angiogenesis | ***** | | |
KE2: Impairment, Endothelial network | **** | * | |
KE3: Insufficiency, Vascular | ** | *** | |
AO: Increased, Developmental Defects | *** | ** | |
The Vascular Endothelial Growth Factor (VEGF) pathway is a critical regulatory system for assembly of embryonic blood vessels [Fong et al. 1995; Shalaby et al. 1995; Carmeliet et al. 1996; Ferrara, et al. 1996; Argraves et al. 2002; Hogan et al. 2004; Roberts et al. 2004; Chung and Ferrara, 2011; Shibuya, 2013; Chapell et al. 2016; Jin et al. 2017; Queisser et al. 2021]. The VEGF growth factors belong to the platelet-derived growth factor supergene family. VEGF-A, the major regulator for angiogenesis, binds receptor tyrosine kinases VEGFR-1 (Flt-1) and VEGFR2 (KDR/Flk-1) to regulate endothelial cell proliferation, survival, migration, tubular morphogenesis, and sprouting [Hogan et al. 2004; Douglas et al. 2009; Shibuya, 2013]. This pro-angiogenic effect is locally fashioned as VEGF gradients where the soluble VEGFR1 (sFlt-1) is released from the cell surface as an endogenous VEGF inhibitor that sets up VEGF-A corridors in the developing embryo [Roberts et al. 2004; Chappell et al. 2016]. Genetic studies have shown that perturbing the VEGF signaling system can invoke varying degrees of adverse consequences, ranging from congenital angiodysplasia to fetal malformations and embryolethality [Fong et al. 1995; Ferrara et al. 1996; Eshkar-Oren et al. 2015; Jin et al. 2017]. Filopodial sprouting of the endothelial cell tip (EC-tip) is the critical VEGFR2 responsive cell type specifically in this AOP [Belair et al. 2016a and 2016b]; however, other relevant cell types include: angioblasts (AB) as direct precursors to primary endothelial cells; endothelial ‘stalk’ cells (EC-stalk) proliferate in the wake of an angiogenic sprout; macrophage/microglial cells (MCs) release cytokines, chemokines, and growth factors; and stromal cells (SCs) are recruited to the nascent vascular wall for vessel stabilization. As such, the VEGF gradient/response system influences a multicellular dimension determined by cellular patterns of VEGF expression and processing (eg, MCs, SCs) and biochemical corridors set up by the extracellular matrix and the VEGFR1 decoy receptor (eg, EC-stalk). Evidence supporting an AOP for chemical disruption is available for thalidomide, estrogens, endothelins, dioxin, retinoids, cigarette smoke, and metals among other compounds [Kleinstreuer et al. 2011; Knudsen and Kleinstreuer, 2011; Shirinifard et al. 2013; Tal et al. 2014 and 2017; McCollum et al. 2017; Toimela et al. 2017; Mahony et al. 2018; Saili et al. 2019; Zurlinden et al. 2020]. Although not all compounds with developmental toxicity show an in vitro vascular bioactivity signature, many 'putative vascular disruptor compounds' (pVDCs) invoke adverse developmental consequences [Kleinstreuer et al. 2011 and 2013]. The molecular and cellular biology of human vascular development, stabilization and remodeling is amenable to in vitro assays with human cells [Bishop et al. 1999; Sarkanen et al. 2010; Kleinstreuer et al. 2014; Belair et al. 2016a and 2016b; Nguyen et al. 2017; Toimela et al. 2017; Pauty et al. 2018; van Duinen et al. 2019a and 2019b; Zurlinden et al. 2020], pluripotent stem cells induced to endothelial differentiation [Belair et al. 2015; Sinha and Santoro, 2018; Li et al. 2018; Galaris et al. 2021], and endothelial-specific reporter zebrafish [Tran et al. 2007; Shirinifard et al. 2013; Tal et al. 2014 and 2017; Beedie et al. 2017; McCollum et al. 2017]. An integrated portfolio of assays is thus available to cover many aspects of the angiogenic cycle and its ramifications during neurovascular development [Bautch and James, 2009; Eichman and Thomas, 2013; Saili et al. 2017; Uwamori et al. 2017; van Duinen et al. 2019; and Zurlinden et al. 2020]. Evidence is also available to support the essentiality of this AOP outside the embryo proper, such as uterine angiogenesis [Douglas et al. 2009; Araujo et al. 2021], placentation [Abbott and Bucklew, 2000; Chen and Zheng, 2014], and human pregnancies complicated by preeclampsia and small-for-gestational age infants [Andraweera et al. 2012].

Weight of evidence:
Weight of evidence for the MIE and AO are strong; the intermediate KEs have in some cases strong evidence but in other cases weaker evidence, due to the lack of quantitative information. the KERs are biologically plausible. Several manuscripts have been published recently that bolster weight of evidence [Belair et al. 2016; Nguyen et al. 2017; Tal et al. 2017; McCollum et al. 2017; Ellis-Hutchings et al. 2017; Saili et al. 2019; Zurlinden et al. 2020].

References:
Abbott, B. D. and A. R. Buckalew (2000). Placental defects in ARNT-knockout conceptus correlate with localized decreases in VEGF-R2, Ang-1, and Tie-2. Developmental dynamics : an official publication of the American Association of Anatomists 219(4): 526-5384. PMID: 11084652.
Andraweera, P. H., G. A. Dekker, S. D. Thompson and C. T. Roberts (2012). Single-nucleotide polymorphisms in the KDR gene in pregnancies complicated by gestational hypertensive disorders and small-for-gestational-age infants. Reproductive sciences (Thousand Oaks, Calif.) 19(5): 547-5545. PMID: 22344734.
Araujo Júnior, E., A. C. Zamarian, A. C. Caetano, et al. (2021). Physiopathology of late-onset fetal growth restriction. Minerva obstetrics and gynecology 73(4): 392-4084. PMID: 33876907.
Argraves, W. S., A. C. Larue, P. A. Fleming and C. J. Drake (2002). VEGF signaling is required for the assembly but not the maintenance of embryonic blood vessels. Developmental dynamics : an official publication of the American Association of Anatomists 225(3): 298-3043. PMID: 12412012.
Bautch, V. L. and J. M. James (2009). Neurovascular development: The beginning of a beautiful friendship. Cell adhesion & migration 3(2): 199-2042. PMID: 19363295.
Beedie, S. L., A. J. Diamond, L. R. Fraga, et al. (2017). Vertebrate embryos as tools for anti-angiogenic drug screening and function. Reproductive toxicology (Elmsford, N.Y.) 70: 49-59. PMID: 27888069.
Beedie, S. L., C. Mahony, H. M. Walker, et al. (2016). Shared mechanism of teratogenicity of anti-angiogenic drugs identified in the chicken embryo model. Scientific reports 6: 30038-30038. PMID: 27443489.
Belair, D. G., M. J. Miller, S. Wang, et al. (2016). Differential regulation of angiogenesis using degradable VEGF-binding microspheres. Biomaterials 93: 27-37. PMID: 27061268.
Belair, D. G., M. P. Schwartz, T. Knudsen and W. L. Murphy (2016). Human iPSC-derived endothelial cell sprouting assay in synthetic hydrogel arrays. Acta biomaterialia 39: 44554-44554. PMID: 27181878.
Belair, D. G., J. A. Whisler, J. Valdez, et al. (2015). Human vascular tissue models formed from human induced pluripotent stem cell derived endothelial cells. Stem cell reviews and reports 11(3): 511-5253. PMID: 25190668.
Bishop, E. T., G. T. Bell, S. Bloor, et al. (1999). An in vitro model of angiogenesis: basic features. Angiogenesis 3(4): 335-3444. PMID: 14517413.
Carmeliet, P., V. Ferreira, G. Breier, et al. (1996). Abnormal blood vessel development and lethality in embryos lacking a single VEGF allele. Nature 380(6573): 435-4396573. PMID: 8602241.
Chan, J., P. E. Bayliss, J. M. Wood and T. M. Roberts (2002). Dissection of angiogenic signaling in zebrafish using a chemical genetic approach. Cancer cell 1(3): 257-2673. PMID: 12086862.
Chappell, J. C., J. G. Cluceru, J. E. Nesmith, et al. (2016). Flt-1 (VEGFR-1) coordinates discrete stages of blood vessel formation. Cardiovascular research 111(1): 84-931. PMID: 27142980.
Chen, D. B. and J. Zheng (2014). Regulation of placental angiogenesis. Microcirculation (New York, N.Y. : 1994) 21(1): 15-251. PMID: 23981199.
Chung, A. S. and N. Ferrara (2011). Developmental and pathological angiogenesis. Annual review of cell and developmental biology 27: 563-584. PMID: 21756109.
Coultas, L., K. Chawengsaksophak and J. Rossant (2005). Endothelial cells and VEGF in vascular development. Nature 438(7070): 937-9457070. PMID: 16355211.
Douglas, N. C., H. Tang, R. Gomez, et al. (2009). Vascular endothelial growth factor receptor 2 (VEGFR-2) functions to promote uterine decidual angiogenesis during early pregnancy in the mouse. Endocrinology 150(8): 3845-38548. PMID: 19406950.
Eberlein, J., L. Herdt, J. Malchow, et al. (2021). Molecular and Cellular Mechanisms of Vascular Development in Zebrafish. Life (Basel, Switzerland) 11(10)10. PMID: 34685459.
Eichmann, A. and J. L. Thomas (2013). Molecular parallels between neural and vascular development. Cold Spring Harbor perspectives in medicine 3(1): a006551-a0065511. PMID: 23024177.
Ellis-Hutchings, R. G., R. S. Settivari, A. T. McCoy, et al. (2017). Embryonic vascular disruption adverse outcomes: Linking high throughput signaling signatures with functional consequences. Reproductive toxicology (Elmsford, N.Y.) 70: 82-96. PMID: 28527947.
Eshkar-Oren, I., S. Krief, N. Ferrara, et al. (2015). Vascular patterning regulates interdigital cell death by a ROS-mediated mechanism. Development (Cambridge, England) 142(4): 672-6804. PMID: 25617432.
Ferrara, N., K. Carver-Moore, H. Chen, et al. (1996). Heterozygous embryonic lethality induced by targeted inactivation of the VEGF gene. Nature 380(6573): 439-4426573. PMID: 8602242.
Fong, G. H., J. Rossant, M. Gertsenstein and M. L. Breitman (1995). Role of the Flt-1 receptor tyrosine kinase in regulating the assembly of vascular endothelium. Nature 376(6535): 66-706535. PMID: 7596436.
Galaris, G., J. H. Thalgott, E. Teston and F. P. G. Lebrin (2021). In vitro Three-Dimensional Sprouting Assay of Angiogenesis using Mouse Embryonic Stem Cells for Vascular Disease Modeling and Drug Testing. Journal of visualized experiments : JoVE(171)171. PMID: 34057453.
Gold, N. B., M. N. Westgate and L. B. Holmes (2011). Anatomic and etiological classification of congenital limb deficiencies. American journal of medical genetics. Part A 155A(6): 1225-12356. PMID: 21557466.
Hogan, K. A., C. A. Ambler, D. L. Chapman and V. L. Bautch (2004). The neural tube patterns vessels developmentally using the VEGF signaling pathway. Development (Cambridge, England) 131(7): 1503-15137. PMID: 14998923.
Husain, T., P. H. Langlois, L. E. Sever and M. J. Gambello (2008). Descriptive epidemiologic features shared by birth defects thought to be related to vascular disruption in Texas, 1996-2002. Birth defects research. Part A, Clinical and molecular teratology 82(6): 435-4406. PMID: 18383510.
Jang, G. H., I. S. Park, S. H. Lee, et al. (2009). Malachite green induces cardiovascular defects in developing zebrafish (Danio rerio) embryos by blocking VEGFR-2 signaling. Biochemical and biophysical research communications 382(3): 486-4913. PMID: 19364469.
Jin, D., D. Zhu, Y. Fang, et al. (2017). Vegfa signaling regulates diverse artery/vein formation in vertebrate vasculatures. Journal of genetics and genomics = Yi chuan xue bao 44(10): 483-49210. PMID: 29037991.
Jin, S. W., D. Beis, T. Mitchell, et al. (2005). Cellular and molecular analyses of vascular tube and lumen formation in zebrafish. Development (Cambridge, England) 132(23): 5199-520923. PMID: 16251212.
Kleinstreuer, N., D. Dix, M. Rountree, et al. (2013). A computational model predicting disruption of blood vessel development. PLoS computational biology 9(4): e1002996-e10029964. PMID: 23592958.
Kleinstreuer, N. C., R. S. Judson, D. M. Reif, et al. (2011). Environmental impact on vascular development predicted by high-throughput screening. Environmental health perspectives 119(11): 1596-160311. PMID: 21788198.
Kleinstreuer, N. C., J. Yang, E. L. Berg, et al. (2014). Phenotypic screening of the ToxCast chemical library to classify toxic and therapeutic mechanisms. Nature biotechnology 32(6): 583-5916. PMID: 24837663.
Knudsen, T. B. and N. C. Kleinstreuer (2011). Disruption of embryonic vascular development in predictive toxicology. Birth defects research. Part C, Embryo today : reviews 93(4): 312-3234. PMID: 22271680.
Kotini, M. P., F. Bachmann, J. Spickermann, et al. (2020). Probing the Effects of the FGFR-Inhibitor Derazantinib on Vascular Development in Zebrafish Embryos. Pharmaceuticals (Basel, Switzerland) 14(1)1. PMID: 33396726.
Li, S., C. W. Hsu, S. Sakamuru, et al. (2018). Identification of Angiogenesis Inhibitors Using a Co-culture Cell Model in a High-Content and High-Throughput Screening Platform. SLAS technology 23(3): 217-2253. PMID: 28922619.
Mahony, C., S. McMenemy, A. J. Rafipay, et al. (2018). CPS49-induced neurotoxicity does not cause limb patterning anomalies in developing chicken embryos. Journal of anatomy 232(4): 568-5744. PMID: 29023763.
Maltepe, E., J. V. Schmidt, D. Baunoch, et al. (1997). Abnormal angiogenesis and responses to glucose and oxygen deprivation in mice lacking the protein ARNT. Nature 386(6623): 403-4076623. PMID: 9121557.
McCollum, C. W., J. Conde-Vancells, C. Hans, et al. (2017). Identification of vascular disruptor compounds by analysis in zebrafish embryos and mouse embryonic endothelial cells. Reproductive toxicology (Elmsford, N.Y.) 70: 60-69. PMID: 27838387.
Nguyen, E. H., W. T. Daly, N. N. T. Le, et al. (2017). Versatile synthetic alternatives to Matrigel for vascular toxicity screening and stem cell expansion. Nature biomedical engineering 1. PMID: 29104816.
Patan, S. (2000). Vasculogenesis and angiogenesis as mechanisms of vascular network formation, growth and remodeling. Journal of neuro-oncology 50(44198): 44211-4421144198. PMID: 11245270.
Pauty, J., R. Usuba, I. G. Cheng, et al. (2018). A Vascular Endothelial Growth Factor-Dependent Sprouting Angiogenesis Assay Based on an In Vitro Human Blood Vessel Model for the Study of Anti-Angiogenic Drugs. EBioMedicine 27: 225-236. PMID: 29289530.
Queisser, A., E. Seront, L. M. Boon and M. Vikkula (2021). Genetic Basis and Therapies for Vascular Anomalies. Circulation research 129(1): 155-1731. PMID: 34166070.
Roberts, D. M., J. B. Kearney, J. H. Johnson, et al. (2004). The vascular endothelial growth factor (VEGF) receptor Flt-1 (VEGFR-1) modulates Flk-1 (VEGFR-2) signaling during blood vessel formation. The American journal of pathology 164(5): 1531-15355. PMID: 15111299.
Rutland, C. S., K. Jiang, G. A. Soff and C. A. Mitchell (2009). Maternal administration of anti-angiogenic agents, TNP-470 and Angiostatin4.5, induces fetal microphthalmia. Molecular vision 15: 1260-1269. PMID: 19572040.
Saili, K. S., J. A. Franzosa, N. C. Baker, et al. (2019). Systems Modeling of Developmental Vascular Toxicity. Current opinion in toxicology 15(1): 55-631. PMID: 32030360.
Saili, K. S., T. J. Zurlinden, A. J. Schwab, et al. (2017). Blood-brain barrier development: Systems modeling and predictive toxicology. Birth defects research 109(20): 1680-171020. PMID: 29251840.
Sarkanen, J. R., M. Mannerström, H. Vuorenpää, et al. (2010). Intra-Laboratory Pre-Validation of a Human Cell Based in vitro Angiogenesis Assay for Testing Angiogenesis Modulators. Frontiers in pharmacology 1: 147-147. PMID: 21779245.
Shalaby, F., J. Rossant, T. P. Yamaguchi, et al. (1995). Failure of blood-island formation and vasculogenesis in Flk-1-deficient mice. Nature 376(6535): 62-666535. PMID: 7596435.
Shibuya, M. (2013). Vascular endothelial growth factor and its receptor system: physiological functions in angiogenesis and pathological roles in various diseases. Journal of biochemistry 153(1): 13-191. PMID: 23172303.
Shirinifard, A., C. W. McCollum, M. B. Bolin, et al. (2013). 3D quantitative analyses of angiogenic sprout growth dynamics. Developmental dynamics : an official publication of the American Association of Anatomists 242(5): 518-5265. PMID: 23417958.
Sinha, S. and M. M. Santoro (2018). New models to study vascular mural cell embryonic origin: implications in vascular diseases. Cardiovascular research 114(4): 481-4914. PMID: 29385541.
Tal, T., C. Kilty, A. Smith, et al. (2017). Screening for angiogenic inhibitors in zebrafish to evaluate a predictive model for developmental vascular toxicity. Reproductive toxicology (Elmsford, N.Y.) 70: 70-81. PMID: 28007540.
Tal, T. L., C. W. McCollum, P. S. Harris, et al. (2014). Immediate and long-term consequences of vascular toxicity during zebrafish development. Reproductive toxicology (Elmsford, N.Y.) 48: 51-61. PMID: 24907688.
Therapontos, C., L. Erskine, E. R. Gardner, et al. (2009). Thalidomide induces limb defects by preventing angiogenic outgrowth during early limb formation. Proceedings of the National Academy of Sciences of the United States of America 106(21): 8573-857821. PMID: 19433787.
Toimela, T., O. Huttala, E. Sabell, et al. (2017). Intra-laboratory validated human cell-based in vitro vasculogenesis/angiogenesis test with serum-free medium. Reproductive toxicology (Elmsford, N.Y.) 70: 116-125. PMID: 27915012.
Tran, T. C., B. Sneed, J. Haider, et al. (2007). Automated, quantitative screening assay for antiangiogenic compounds using transgenic zebrafish. Cancer research 67(23): 11386-1139223. PMID: 18056466.
Uwamori, H., T. Higuchi, K. Arai and R. Sudo (2017). Integration of neurogenesis and angiogenesis models for constructing a neurovascular tissue. Scientific reports 7(1): 17349-173491. PMID: 29229920.
van den Akker, N. M., D. G. Molin, P. P. Peters, et al. (2007). Tetralogy of fallot and alterations in vascular endothelial growth factor-A signaling and notch signaling in mouse embryos solely expressing the VEGF120 isoform. Circulation research 100(6): 842-8496. PMID: 17332426.
van Duinen, V., W. Stam, V. Borgdorff, et al. (2019). Standardized and Scalable Assay to Study Perfused 3D Angiogenic Sprouting of iPSC-derived Endothelial Cells In Vitro. Journal of visualized experiments : JoVE(153)153. PMID: 31762444.
van Duinen, V., D. Zhu, C. Ramakers, et al. (2019). Perfused 3D angiogenic sprouting in a high-throughput in vitro platform. Angiogenesis 22(1): 157-1651. PMID: 30171498.
van Gelder, M. M., I. A. van Rooij, R. K. Miller, et al. (2010). Teratogenic mechanisms of medical drugs. Human reproduction update 16(4): 378-3944. PMID: 20061329.
Vargesson, N. (2015). Thalidomide-induced teratogenesis: history and mechanisms. Birth defects research. Part C, Embryo today : reviews 105(2): 140-1562. PMID: 26043938.
Vargesson, N. and D. R. Hootnick (2017). Arterial dysgenesis and limb defects: Clinical and experimental examples. Reproductive toxicology (Elmsford, N.Y.) 70: 21-29. PMID: 27773741.
Walls, J. R., L. Coultas, J. Rossant and R. M. Henkelman (2008). Three-dimensional analysis of vascular development in the mouse embryo. PloS one 3(8): e2853-e28538. PMID: 18682734.
Zurlinden, T. J., K. S. Saili, N. C. Baker, et al. (2020). A cross-platform approach to characterize and screen potential neurovascular unit toxicants. Reproductive toxicology (Elmsford, N.Y.) 96: 300-315. PMID: 32590145.